Possible Homo sapiens genes, matched automatically to the figure's text: BRAF, CXCL3, CXCL13, CXCL1, CXCL2, CXCL8, CXCL10, CXCL9, PF4, PPBP, CXCL6, CXCL11, CXCL5, CXCL12, CXCL14

Caption: The presence of the BRAFV600e mutation in cancer cells leads to an increase in cell proliferation, metastasis and patients mortality. The administration of the BRAF-inhibitor PLX4720 exert both direct and indirect effect in cancer. Direct effect: PLX4720 inhibits the molecular pathway switched on by the BRAFV600e mutation, consequently cell proliferation, metastasis and patients mortality are reduced; Indirect effect: PLX4720 inhibits the secretion of pro-tumorigenic chemokines in normal surrounding and cancer cells, which in turn, leads to a reduction of cell proliferation, tumor angiogenesis, EMT and metastatic potential.
Paper: The multifaceted anti-cancer effects of BRAF-inhibitors. Laura Croce, et al. Oncotarget. 2019 Nov 12;10(61):6623-6640. PMC6859927, F3
Pathway figure: Multifaceted anti-cancer effects of BRAF-inhibitors
